Caprolactam degradation; rn01100 Metabolic pathways; rn01120 Microbial metabolism in diverse environments; rn01220 Degradation of aromatic compounds in Acinetobacter baumannii ATCC 19606 = CIP 70.34 = JCM 6841
Subsystem of Curated model of A. baumannii ATCC 19606 (BioModels MODEL2406250008), a genome-scale metabolic model of Acinetobacter baumannii ATCC 19606 = CIP 70.34 = JCM 6841. It holds 1 reaction and 4 genes.

1. 6-oxohexanoate:NADP oxidoreductase, EC 1.2.1.4, 1.2.1.63
   H2O + NADP+ + Adipate semialdehyde ⇌ NADPH + H+ + Adipate  (cytoplasm)
   Genes: PROKKA_03329 and PROKKA_02794 and PROKKA_02833 and PROKKA_03662